Curated chemical-gene interactions, Comparative Toxicogenomics Database
Organism: organism not stated

Interactions in context:
- AKR1B10 protein results in increased chemical synthesis of the compound (PMID 21640744)

Compound: idarubicinol (MeSH C054440)
